O-Acyl-L-Carnitines (cpd27690) in ModelSEED biochemistry

formula C8H14NO4R, charge 0; SMILES *C(=O)O[C@H](CC(=O)[O-])C[N+](C)(C)C

Synonyms: an O-acyl-L-carnitine

MetaCyc O-Acyl-L-Carnitines

Formed in:
- Carnitine + Fatty-Acyl-CoA <=> CoA + O-Acyl-L-Carnitines (rxn25935, EC 2.3.1.21)
- Carnitine [outside] + O-Acyl-L-Carnitines [inside] <=> Carnitine [inside] + O-Acyl-L-Carnitines [outside] (rxn27347)
Consumed in:
- H2O + O-Acyl-L-Carnitines <=> Carnitine + Fatty-Acids (rxn19055, EC 3.1.1.28)